Autophagy and phagocytosis converge for better vision
Autophagy and phagocytosis converge for better vision. Thomas A Ferguson, et al. Autophagy. 2014 Jan 1;10(1):165-167. PMC4028322, F1

Figure 1. Convergence of phagocytosis, autophagy, and the visual cycle. The RPE performs 2 vital functions that support vision, phagocytosis, and the visual cycle. Phagocytosis and degradation of POS are mediated by a noncanonical form of autophagy termed LC3-associated phagocytosis. Engulfed POS enter the phagosome, and the ATG12–ATG5-ATG16L1 complex is recruited, as is the lipidated form of LC3 (LC3-II). Only then does the lysosome fuse with the phagosome forming the phagolysosome leading to degradation of the POS cargo. The second critical process is the classic retinoid visual cycle that begins following the absorption of light in the photoreceptors by visual pigments containing the chromophore 11-cis RAL. This generates all-trans ROL which is transported to the RPE for conversion back to 11-cis RAL to recharge the pigments. These 2 critical pathways converge as the recovery of all-trans ROL for 11-cis RAL synthesis in the RPE is aided by the POS phagocytosis and degradation pathway.
